Organism: Lactococcus lactis subsp. lactis (Streptococcus lactis)

Member: Sucrose-6-phosphate hydrolase, gene scrB, UniProt Q04937, EC 3.2.1.26
  Hydrolysis of terminal non-reducing beta-D-fructofuranoside residues in beta-D-fructofuranosides.
  Location: Cytoplasm

Pathway: sucrose metabolism (glycan biosynthesis) in Lactococcus lactis subsp. lactis (Streptococcus lactis).
